maleylacetate reductase
Rhea reaction RHEA:16985

Enzyme classification: EC 1.3.1.32, maleylacetate reductase
Equation: 3-oxoadipate + NADP(+) = maleylacetate + NADPH + H(+)
Left side:
- 3-oxoadipate [3-oxoadipate(2−)]: CHEBI:15775; formula C6H6O5, charge -2; SMILES O=C([O-])CCC(=O)CC(=O)[O-]
- NADP(+) [NADP(3−)]: CHEBI:58349; formula C21H25N7O17P3, charge -3; SMILES NC(=O)c1ccc[n+]([C@@H]2O[C@H](COP(=O)([O-])OP(=O)([O-])OC[C@H]3O[C@@H](n4cnc5c(N)ncnc54)[C@H](OP(=O)([O-])[O-])[C@@H]3O)[C@@H](O)[C@H]2O)c1
Right side:
- maleylacetate: CHEBI:16468; formula C6H4O5, charge -2; SMILES O=C([O-])/C=C\C(=O)CC(=O)[O-]
- NADPH [NADPH(4−)]: CHEBI:57783; formula C21H26N7O17P3, charge -4; SMILES NC(=O)C1=CN([C@@H]2O[C@H](COP(=O)([O-])OP(=O)([O-])OC[C@H]3O[C@@H](n4cnc5c(N)ncnc54)[C@H](OP(=O)([O-])[O-])[C@@H]3O)[C@@H](O)[C@H]2O)C=CC1
- H(+) [hydron]: CHEBI:15378; formula H, charge 1; SMILES [H+]
Reaction SMILES (left to right): O=C([O-])CCC(=O)CC(=O)[O-].NC(=O)C1=CC=C[N+]([C@@H]2O[C@H](COP(=O)([O-])OP(=O)([O-])OC[C@H]3O[C@@H](N4C=NC5=C4N=CN=C5N)[C@H](OP(=O)([O-])[O-])[C@@H]3O)[C@@H](O)[C@H]2O)=C1>>O=C([O-])/C=C\C(=O)CC(=O)[O-].NC(=O)C1=CN([C@@H]2O[C@H](COP(=O)([O-])OP(=O)([O-])OC[C@H]3O[C@@H](N4C=NC5=C4N=CN=C5N)[C@H](OP(=O)([O-])[O-])[C@@H]3O)[C@@H](O)[C@H]2O)C=CC1.[H+]
Status: approved, chemically balanced.
Cross-references: MetaCyc MALEYLACETATE-REDUCTASE-RXN; KEGG R02989

Enzymes curated in Swiss-Prot (10 proteins, 8 organisms):
- Sphingobium chlorophenolicum: pcpE, Maleylacetate reductase (Q8KN40; physiological direction right-to-left; experimental; PMID:29273747)
- Burkholderia cepacia (Pseudomonas cepacia): tftE, Maleylacetate reductase (Q45072)
- Cupriavidus pinatubonensis (strain JMP 134 / LMG 1197) (Cupriavidus necator (strain JMP 134)): tfdFI, Maleylacetate reductase 1 (P27137); tfdFII, Maleylacetate reductase 2 (P94135)
- Delftia acidovorans (Pseudomonas acidovorans) (Comamonas acidovorans): tfdF, Maleylacetate reductase (Q93T12; by similarity)
- Pseudomonas aeruginosa: clcE, Maleylacetate reductase (O87612)
- Pseudomonas knackmussii (strain DSM 6978 / CCUG 54928 / LMG 23759 / B13): clcE, Maleylacetate reductase (O30847)
- Pseudomonas sp. (strain P51): tcbF, Maleylacetate reductase (P27101)
- Rhodococcus opacus (Nocardia opaca): macA, Maleylacetate reductase 1 (O84992); Putative maleylacetate reductase 2 (P56870)

Literature: PMID:7387635, PMID:8226615
